# BST1
Organism: Homo sapiens
Protein name: ADP-ribosyl cyclase/cyclic ADP-ribose hydrolase 2

Receptors in cell-cell communication lists:
- CAV1 (Caveolin-1): listed by CellTalkDB, EMBRACE (via LIANA), LIANA consensus, LRdb, OmniPath ligrecextra, Ramilowski 2015, iTALK; literature supported; PMID 11866528